MNXR182851: 5-deoxyribulose-1-phosphate aldolase

Reaction: 5-deoxy-D-ribulose 1-phosphate = acetaldehyde + dihydroxyacetone phosphate
Not balanced or not checked.
Compounds:
- 5-deoxy-D-ribulose 1-phosphate (MNXM1100295; seedM:cpd30797)
- acetaldehyde (MNXM75; chebi:15343), C2H4O, charge 0, SMILES CC=O
- dihydroxyacetone phosphate (MNXM77; chebi:57642), C3H5O6P, charge -2, SMILES O=C(CO)COP(=O)([O-])[O-]

The same reaction in each source database:
- ModelSEED rxn39252 (5-deoxyribulose-1-phosphate aldolase; 5-drlp-a): 5-deoxy-D-ribulose 1-phosphate = 2 H+ + Acetaldehyde + Glycerone-phosphate
